Dysfunction and ceRNA network of the tumor suppressor miR-637 in cancer development and prognosis
Dysfunction and ceRNA network of the tumor suppressor miR-637 in cancer development and prognosis. Jinze Shen, et al. Biomark Res. 2022;10:72. PMC9524011, F2

miR-637 is involved in the regulation of multiple signaling pathways. miR-637 plays an important role in Jak/STAT3 signaling pathway, ERK signaling pathway, Wnt/β-catenin signaling pathway, and PI3K/AKT signaling pathway, thereby regulating cell growth, apoptosis, cell cycle, invasion, and metastasis.

Automatic matches of the figure's words to Homo sapiens gene names (unchecked): PTEN, NUPR1, HEMGN, MIR637, EGF, EGFR, TF, LIF, STAT3, WNT1, CTNNB1
Automatic matches of the figure's words to Mus musculus gene names (unchecked): Pten, Nupr1, Hemgn, Egf, Egfr, Lif, Stat3, Wnt1, Ctnnb1
